Pathway: XMP biosynthesis via de novo pathway
Organism: Streptococcus pyogenes serotype M3 (strain ATCC BAA-595 / MGAS315)

Class: Purine metabolism

Sub-pathway: XMP from IMP
Step 1 of 1: Inosine-5'-monophosphate dehydrogenase, gene guaB (SpyM3_1857), UniProt P0DB88, EC 1.1.1.205
  IMP + NAD(+) + H2O = XMP + NADH + H(+) [RHEA:11708]
  Cofactors: K(+)
  Regulation: Mycophenolic acid (MPA) is a non-competitive inhibitor that prevents formation of the closed enzyme conformation by binding to the same site as the amobile flap. In contrast, mizoribine monophosphate (MZP) is a competitive inhibitor that induces the closed conformation. MPA is a potent inhibitor of mammalian IMPDHs but a poor inhibitor of the bacterial enzymes. MZP is a more potent inhibitor of bacterial IMPDH.
  Evidence for the pathway: by sequence model
